One subsystem of Oliveira2022 - GSM Model of the Xylella fastidiosa’s_iMS508 (BioModels MODEL2205020002), a genome-scale metabolic model of Xylella fastidiosa: 8 reactions and 2 genes.

reaction | equation | compartment | EC | gene rule | PMID
(S)-3-Hydroxyoctanoyl-CoA<=>trans-Oct-2-enoyl-CoA+H2O | (S)-3-Hydroxyoctanoyl-CoA ⇌ trans-Oct-2-enoyl-CoA + H2O | cytoplasmic | 4.2.1.17, 4.2.1.74 | B9J09_RS09120 | -
(S)-3-Hydroxyhexadecanoyl-CoA<=>trans-Hexadec-2-enoyl-CoA+H2O | (S)-3-Hydroxyhexadecanoyl-CoA ⇌ trans-Hexadec-2-enoyl-CoA + H2O | cytoplasmic | 4.2.1.17, 4.2.1.74 | B9J09_RS09120 | -
(S)-Hydroxydecanoyl-CoA<=>trans-Dec-2-enoyl-CoA+H2O | (S)-Hydroxydecanoyl-CoA ⇌ trans-Dec-2-enoyl-CoA + H2O | cytoplasmic | 4.2.1.17, 4.2.1.74 | B9J09_RS09120 | -
(S)-3-Hydroxytetradecanoyl-CoA<=>trans-Tetradec-2-enoyl-CoA+H2O | (S)-3-Hydroxytetradecanoyl-CoA ⇌ trans-Tetradec-2-enoyl-CoA + H2O | cytoplasmic | 4.2.1.17, 4.2.1.74 | B9J09_RS09120 | -
(S)-Hydroxyhexanoyl-CoA<=>trans-Hex-2-enoyl-CoA+H2O | (S)-Hydroxyhexanoyl-CoA ⇌ trans-Hex-2-enoyl-CoA + H2O | cytoplasmic | 4.2.1.17, 4.2.1.74 | B9J09_RS09120 | -
(S)-3-Hydroxybutanoyl-CoA<=>Crotonoyl-CoA+H2O | (S)-3-Hydroxybutanoyl-CoA ⇌ H2O + Crotonoyl-CoA | cytoplasmic | 4.2.1.17 | B9J09_RS09120 | -
(S)-3-Hydroxydodecanoyl-CoA<=>2-trans-Dodecenoyl-CoA+H2O | (S)-3-Hydroxydodecanoyl-CoA ⇌ H2O + 2-trans-Dodecenoyl-CoA | cytoplasmic | 4.2.1.17, 4.2.1.74 | B9J09_RS09120 | -
ATP+Hexadecanoicacid+CoA=>AMP+Palmitoyl-CoA+Diphosphate | CoA + Hexadecanoic acid + ATP → Diphosphate + Palmitoyl-CoA + AMP | cytoplasmic | 6.2.1.3 | B9J09_RS01275 | -

Subsystem: Fatty acid degradation